ModelSEED biochemistry: compounds

cyclopropane phosphatidylglycerol dioctadec-11,12-cyclo-anoyl (cpd15436): formula C44H82O10P, charge -1, mass 801.0; BiGG cpg180; reaction: 2 S-Adenosyl-L-methionine + Phosphatidylglycerol dioctadec-11-enoyl <=> 2 S-Adenosyl-homocysteine + 2 H+ + cyclopropane phosphatidylglycerol dioctadec-11,12-cyclo-anoyl (rxn08209)
hepta-acylated core oligosaccharide lipid A (cpd15482): formula C192H333N2O101P4, charge -11, mass 4409.0; SMILES CCCCCCCCCCCCCCCC(=O)O[C@H](CCCCCCCCCCC)CC(=O)N[C@H]1[C@@H](OP(=O)([O-])[O-])O[C@H](CO[C@@H]2O[C@H](CO[C@]3(C(=O)[O-])C[C@@H](O[C@]4(C(=O)[O-])C[C@@H](O[C@]5(C(=O)[O-])C[C@@H](O)[C@@H](O[C@@H]6O[C@@H](C)[C@H](O)[C@@H](O)[C@H]6O)[C@@H]([C@H](O)CO)O5)[C@@H](O)[C@@H]([C@H](O)CO)O4)[C@@H](O[C@H]4O[C@H]([C@H](O)CO)[C@@H](OP(=O)([O-])[O-])[C@H](O[C@@H]5O[C@H]([C@H](O)CO[C@H]6O[C@H]([C@@H](O)CO)[C@@H](O)[C@H](O)[C@@H]6O)[C@@H](OP(=O)([O-])[O-])[C@H](O[C@@H]6O[C@H](CO[C@@H]7O[C@H](CO)[C@H](O)[C@H](O)[C@H]7O)[C@@H](O)[C@H](O[C@@H]7O[C@H](CO)[C@@H](O)[C@H](O)[C@H]7O[C@@H]7O[C@H](CO[C@H]8OC([C@@H](O)CO)[C@@H](O)[C@H](O)[C@@H]8O)[C@@H](O)[C@H](O)[C@H]7O)[C@H]6O)[C@@H]5O)[C@@H]4O)[C@@H]([C@H](O)CO)O3)[C@@H](OP(=O)([O-])[O-])[C@H](OC(=O)C[C@@H](CCCCCCCCCCC)OC(=O)CCCCCCCCCCCCC)[C@H]2NC(=O)C[C@@H](CCCCCCCCCCC)OC(=O)CCCCCCCCCCC)[C@@H](O)[C@@H]1OC(=O)C[C@H](O)CCCCCCCCCCC; InChIKey VQLWGPMXDVGIPI-NACBSPIASA-C; MetaCyc CPD0-2264; BiGG hacolipa; reaction: H2O + hepta-acylated core oligosaccharide lipid A => H+ + Palmitate + core oligosaccharide lipid A (rxn08789)
tRNA(SeCys) (cpd15573): formula C10H12N5O3R, charge 0, mass 251.0; BiGG trnasecys; reaction: ATP + L-Serine + tRNA(SeCys) <=> PPi + AMP + L-Seryl-tRNA(Sec) (rxn09249)
Ala-Asn (cpd15587): formula C7H13N3O4, charge 0, mass 203.0; reaction: ATP + L-Alanine + L-Asparagine <=> ADP + Phosphate + H+ + Ala-Asn (rxn09929)
Ala-Ile (cpd15588): formula C9H18N2O3, charge 0, mass 202.0; reaction: ATP + L-Alanine + L-Isoleucine <=> ADP + Phosphate + H+ + Ala-Ile (rxn09905)
Ala-Met (cpd15589): formula C8H16N2O3S, charge 0, mass 220.0; reaction: ATP + L-Alanine + L-Methionine <=> ADP + Phosphate + H+ + Ala-Met (rxn09909)
Ala-Phe (cpd15590): formula C12H16N2O3, charge 0, mass 236.0; reaction: ATP + L-Alanine + L-Phenylalanine <=> ADP + Phosphate + H+ + Ala-Phe (rxn09914)
Ala-Ser (cpd15591): formula C6H12N2O4, charge 0, mass 176.0; reaction: ATP + L-Alanine + L-Serine <=> ADP + Phosphate + H+ + Ala-Ser (rxn09936)
Ala-Trp (cpd15592): formula C14H17N3O3, charge 0, mass 275.0; reaction: ATP + L-Alanine + L-Tryptophan <=> ADP + Phosphate + H+ + Ala-Trp (rxn09923)
Ala-Tyr (cpd15593): formula C12H16N2O4, charge 0, mass 252.0; reaction: ATP + L-Alanine + L-Tyrosine <=> ADP + Phosphate + H+ + Ala-Tyr (rxn09920)
Ala-Val (cpd15594): formula C8H16N2O3, charge 0, mass 188.0; reaction: ATP + L-Alanine + L-Valine <=> ADP + Phosphate + H+ + Ala-Val (rxn09899)
Anteiso-C17:1 CoA (cpd15598): formula C38H62N7O17P3S, charge -4, mass 1013.0; reaction: ATP + CoA + Fatty acid (Anteiso-C17:1) <=> PPi + AMP + Anteiso-C17:1 CoA (rxn10020)
Iso-C16:1 CoA (cpd15600): formula C37H60N7O17P3S, charge -4, mass 999.0; reaction: ATP + CoA + Fatty acid (Iso-C16:1) <=> PPi + AMP + Iso-C16:1 CoA (rxn10019)
Iso-C17:1 CoA (cpd15602): formula C38H62N7O17P3S, charge -4, mass 1013.0; reaction: ATP + CoA + Fatty acid (Iso-C17:1) <=> PPi + AMP + Iso-C17:1 CoA (rxn10021)
heptadecanal (cpd15610): formula C17H34O, charge 0, mass 254.0; reaction: H2O + NAD + heptadecanal <=> NADH + 2 H+ + heptadecanoate (C17:0) (rxn09963)
Thr-Gly (cpd15613): formula C6H12N2O4, charge 0, mass 176.0; reaction: ATP + Glycine + L-Threonine <=> ADP + Phosphate + H+ + Thr-Gly (rxn09930)
Met-His (cpd15614): formula C11H18N4O3S, charge 0, mass 286.0; reaction: ATP + L-Methionine + L-Histidine <=> ADP + Phosphate + H+ + Met-His (rxn09933)
Met-Met (cpd15615): formula C10H20N2O3S2, charge 0, mass 280.0; reaction: ATP + 2 L-Methionine <=> ADP + Phosphate + H+ + Met-Met (rxn09912)
Met-Phe (cpd15616): formula C14H20N2O3S, charge 0, mass 296.0; reaction: ATP + L-Methionine + L-Phenylalanine <=> ADP + Phosphate + H+ + Met-Phe (rxn09917)
Met-Tyr (cpd15617): formula C14H20N2O4S, charge 0, mass 312.0; reaction: ATP + L-Methionine + L-Tyrosine <=> ADP + Phosphate + H+ + Met-Tyr (rxn09922)
octanal (cpd15619): formula C8H16O, charge 0, mass 128.0; reaction: H2O + NAD + octanal <=> NADH + 2 H+ + octanoate (rxn09975)
pentadecanoate (C15:0) (cpd15622): formula C15H29O2, charge -1, mass 241.0; synonyms pentadecanoate (n-C15:0); BiGG ptdca; reaction: H2O + NAD + Pentadecanal <=> NADH + 2 H+ + pentadecanoate (C15:0) (rxn09961)
Ser-Ala (cpd15623): formula C6H12N2O4, charge 0, mass 176.0; reaction: ATP + L-Alanine + L-Serine <=> ADP + Phosphate + H+ + Ser-Ala (rxn09935)
Ser-Gln (cpd15624): formula C8H15N3O5, charge 0, mass 233.0; reaction: ATP + L-Glutamine + L-Serine <=> ADP + Phosphate + H+ + Ser-Gln (rxn09927)
Ser-His (cpd15625): formula C9H14N4O4, charge 0, mass 242.0; reaction: ATP + L-Serine + L-Histidine <=> ADP + Phosphate + H+ + Ser-His (rxn09932)
Ser-Ile (cpd15626): formula C9H18N2O4, charge 0, mass 218.0; reaction: ATP + L-Serine + L-Isoleucine <=> ADP + Phosphate + H+ + Ser-Ile (rxn09906)
Ser-Leu (cpd15627): formula C9H18N2O4, charge 0, mass 218.0; reaction: ATP + L-Serine + L-Leucine <=> ADP + Phosphate + H+ + Ser-Leu (rxn09902)
Ser-Met (cpd15628): formula C8H16N2O4S, charge 0, mass 236.0; reaction: ATP + L-Serine + L-Methionine <=> ADP + Phosphate + H+ + Ser-Met (rxn09910)
Ser-Phe (cpd15629): formula C12H16N2O4, charge 0, mass 252.0; reaction: ATP + L-Serine + L-Phenylalanine <=> ADP + Phosphate + H+ + Ser-Phe (rxn09915)
Ser-Ser (cpd15630): formula C6H12N2O5, charge 0, mass 192.0; reaction: ATP + 2 L-Serine <=> ADP + Phosphate + H+ + Ser-Ser (rxn09937)
Ser-Trp (cpd15631): formula C14H17N3O4, charge 0, mass 291.0; reaction: ATP + L-Serine + L-Tryptophan <=> ADP + Phosphate + H+ + Ser-Trp (rxn09924)
Ser-Tyr (cpd15632): formula C12H16N2O5, charge 0, mass 268.0; reaction: ATP + L-Serine + L-Tyrosine <=> ADP + Phosphate + H+ + Ser-Tyr (rxn09921)
Ser-Val (cpd15633): formula C8H16N2O4, charge 0, mass 204.0; reaction: ATP + L-Serine + L-Valine <=> ADP + Phosphate + H+ + Ser-Val (rxn09900)
teichuronic acid (GlcA+GalNac, 45 repeating unit) (cpd15634): formula C630H945N45O630P45, charge -45, mass 20610.0; synonyms teichuronic acid (GlcA + GalNac, 45 repeating unit); reaction: 45 UDPglucuronate + 45 UDP-N-acetyl-D-galactosamine <=> 45 UDP + 45 H+ + 45 UMP + teichuronic acid (GlcA+GalNac, 45 repeating unit) (rxn09996)
Thr-Gln (cpd15635): formula C9H17N3O5, charge 0, mass 247.0; reaction: ATP + L-Glutamine + L-Threonine <=> ADP + Phosphate + H+ + Thr-Gln (rxn09928)
Thr-Leu (cpd15636): formula C10H20N2O4, charge 0, mass 232.0; SMILES CC(C)C[C@H](NC(=O)[C@@H]([NH3+])[C@@H](C)O)C(=O)[O-]; InChIKey BQBCIBCLXBKYHW-CSMHCCOUSA-N; synonyms L-theonyl-L-leucine; theonylleucine; MetaCyc CPD-23029; reaction: ATP + L-Leucine + L-Threonine <=> ADP + Phosphate + H+ + Thr-Leu (rxn09904)
Thr-Met (cpd15637): formula C9H18N2O4S, charge 0, mass 250.0; reaction: ATP + L-Methionine + L-Threonine <=> ADP + Phosphate + H+ + Thr-Met (rxn09911)
Thr-Phe (cpd15638): formula C13H18N2O4, charge 0, mass 266.0; reaction: ATP + L-Phenylalanine + L-Threonine <=> ADP + Phosphate + H+ + Thr-Phe (rxn09916)
Thr-Thr (cpd15639): formula C8H16N2O5, charge 0, mass 220.0; reaction: ATP + 2 L-Threonine <=> ADP + Phosphate + H+ + Thr-Thr (rxn09898)
unknown 2 (cpd15645): formula C5H17NO11P, charge -1, mass 298.0; reaction: L-Glutamine + H+ + ribose-5-phosphate + Glyceraldehyde3-phosphate <=> Pyridoxal phosphate + unknown 2 (rxn10005)
Enterobacterial common antigen polysaccharide (Ecoli) (cpd15651): formula C24H36N3O15, charge -1, mass 606.0; BiGG eca_EC; reaction: Undecaprenyl-diphospho N-acetylglucosamine-N-acetylmannosaminuronate-N-acetamido-4,6-dideoxy-D-galactose <=> H+ + Bactoprenyl diphosphate + Enterobacterial common antigen polysaccharide (Ecoli) (rxn10078)
Cell wall of B. subtilis (cpd15664): reaction: 0.0145 tcam + 0.453 Peptidoglycan polymer (n subunits) + 0.016 glycerol teichoic acid (n=45), linked, unsubstituted + 0.0112 glycerol teichoic acid (n=45), linked, D-ala substituted + 0.00808 glycerol teichoic acid (n=45), linked, glucose substituted <=> Cell wall of B. subtilis + 0.48828 Peptidoglycan polymer (n-1 subunits) (rxn10198)
Isotetradecanoylcardiolipin (B. subtilis) (cpd15796): formula C65H124O17P2, charge -2, mass 1238.0; reaction: 2 Diisotetradecanoylphosphatidylglycerol <=> Glycerol + Isotetradecanoylcardiolipin (B. subtilis) (rxn10339)
2-O-(3'-hydroxy)phytanyl-3-O-phytanyl-sn-glycero-l-phosphoethanolamine (cpd15817): formula C45H94NO7P, charge 0, mass 791.0; synonyms 2-O-(3’-hydroxy)phytanyl-3-O-phytanyl-sn-glycero-l-phosphoethanolamine; BiGG 3hdpgpe; reaction: H+ + 2-O-(3'-hydroxy)phytanyl-3-O-phytanyl-sn-glycero-l-phosphoserine <=> CO2 + 2-O-(3'-hydroxy)phytanyl-3-O-phytanyl-sn-glycero-l-phosphoethanolamine (rxn10553)
2-O-(3'-hydroxy)phytanyl-3-O-phytanyl-sn-glycerol-1-phospho-3'-sn-glycerol (cpd15818): formula C46H94O9P, charge -1, mass 821.0; synonyms 2-O-(3’-hydroxy)phytanyl-3-O-phytanyl-sn-glycerol-1-phospho-3’’-sn-glycerol; BiGG 3hdpgpg; reaction: 7 NADPH + 7 H+ + 2-O-(3'-hydroxy)geranyl-3-O-geranyl-sn-glycerol-1-phospho-3'-sn-glycerol <=> 7 NADP + 2-O-(3'-hydroxy)phytanyl-3-O-phytanyl-sn-glycerol-1-phospho-3'-sn-glycerol (rxn10554)
2-O-(3'-hydroxyl)phytanyl-3-O-phytanyl-sn-glycero-1-phospho-myo-inositol (cpd15819): formula C49H98O12P, charge -1, mass 909.0; BiGG 3hdpgpi; reaction: 7 NADPH + 7 H+ + 2-O-(3'hydroxy)geranyl-3-O-geranyl-sn-glycero-1-phospho-myo-inositol <=> 7 NADP + 2-O-(3'-hydroxyl)phytanyl-3-O-phytanyl-sn-glycero-1-phospho-myo-inositol (rxn10555)
L-Carnosine (cpd15836): formula C9H14N4O3, charge 0, mass 226.0; BiGG carn; reaction: H2O + L-Carnosine <=> beta-Alanine + L-Histidine (rxn10579)
2,3-O-phytanyl-sn-glycero-1-phosphoethanolamine (cpd15858): formula C45H94NO6P, charge 0, mass 775.0; BiGG dpgpe; reaction: H+ + 2,3-O-phytanyl-sn-glycero-1-phosphoserine <=> CO2 + 2,3-O-phytanyl-sn-glycero-1-phosphoethanolamine (rxn10440)
2,3-di-O-phytanyl-sn-glycerol-1-phospho-3'-sn-glycerol (cpd15859): formula C46H94O8P, charge -1, mass 805.0; synonyms 2,3-di-O-phytanyl-sn-glycerol-1-phospho-3’-sn-glycerol; BiGG dpgpg; reaction: 8 NADPH + 8 H+ + 2,3-di-O-geranyl-sn-glycerol-1-phospho-3'-sn-glycerol <=> 8 NADP + 2,3-di-O-phytanyl-sn-glycerol-1-phospho-3'-sn-glycerol (rxn10441)
coenzyme ferredoxin 420-7 (cpd15872): formula C54H62N10O33P, charge -9, mass 1409.0; BiGG f420_7; reaction: L-Glutamate + GTP + coenzyme ferredoxin 420-6 <=> Phosphate + GDP + H+ + coenzyme ferredoxin 420-7 (rxn10531)
glucosaminyl archaetidyl-myo-inositol (cpd15880): formula C55H110NO15P, charge 0, mass 1055.0; BiGG gdpgpi; reaction: H2O + N-Acetyl-D-glucosaminyl archaetidylinositol <=> Acetate + glucosaminyl archaetidyl-myo-inositol (rxn10431)
N-epsilon-acetyl-beta-lysine (cpd15899): formula C8H16N2O3, charge 0, mass 188.0; BiGG nabl; reaction: Acetyl-CoA + L-beta-Lysine <=> CoA + H+ + N-epsilon-acetyl-beta-lysine (rxn10445)
acyl phosphatidylinositol mannoside tetra-mannose (tuberculosis) (cpd15918): formula C84H154O34P, charge -1, mass 1737.0; BiGG Ac1PIM4; reaction: acyl phosphatidylinositol mannoside tri-mannose (tuberculosis) + (E,E,E,E,E,E,E,Z,Z) decaprenyl mannose phosphate <=> acyl phosphatidylinositol mannoside tetra-mannose (tuberculosis) + (E,E,E,E,E,E,E,Z,Z) decaprenyl phosphate (rxn10696)
di-acyl phosphatidylinositol mannoside di-mannose (tuberculosis) (cpd15919): formula C88H164O25P, charge -1, mass 1651.0; BiGG Ac2PIM2; reaction: Palmitoyl-CoA + acyl phosphatidylinositol mannoside di-mannose (tuberculosis) <=> CoA + di-acyl phosphatidylinositol mannoside di-mannose (tuberculosis) (rxn10763)